# ADARB1
Organism: Homo sapiens
Identifier: P78563
Protein name: Double-stranded RNA-specific editase 1

Regulation collected from pathway and interaction resources:
AKT1 (RAC-alpha serine/threonine-protein kinase) inhibits ADARB1 [PhosphoSite, SIGNOR; PMID 31095429]
AKT2 (RAC-beta serine/threonine-protein kinase) inhibits ADARB1 [PhosphoSite, SIGNOR; PMID 31095429]
AKT3 (RAC-gamma serine/threonine-protein kinase) inhibits ADARB1 [PhosphoSite, SIGNOR; PMID 31095429]
PRKCZ (Protein kinase C zeta type) activates ADARB1 [PhosphoSite, SIGNOR; PMID 29694894]
AR (Androgen receptor) regulates transcription of ADARB1 [HTRIdb; PMID 20610535]
E2F4 (Transcription factor E2F4) induces transcription of ADARB1 [DoRothEA-A, HTRIdb, PAZAR, RegNetwork, TRED, DoRothEA confidence A; PMID 17531812]
FOXP3 (Forkhead box protein P3) regulates transcription of ADARB1 [HTRIdb; PMID 20554955]
TP53 (Cellular tumor antigen p53) induces transcription of ADARB1 [ORegAnno, DoRothEA confidence D; PMID 15843459]
Phosphorylation at Ser211 by PRKCZ [PhosphoSite, SIGNOR; PMID 29694894]
Phosphorylation at Ser216 by PRKCZ [PhosphoSite, SIGNOR; PMID 29694894]
Phosphorylation at Thr553 by AKT3 [PhosphoSite, SIGNOR; PMID 31095429]; AKT2 [PhosphoSite, SIGNOR; PMID 31095429]; AKT1 [PhosphoSite, SIGNOR; PMID 31095429]
Binding partners, no direction known: ADARB1 [HINT, HuRI, InnateDB; PMID 16141067, 27065196, 30581135, 32597966, 33939417, 36243986, 17428802]; NKRF [HINT, HuRI; PMID 33961781]; PRKRA [HINT, HuRI; PMID 33961781, 35914814]; STAU1 [HINT, HuRI; PMID 33961781]; STRBP [HINT, HuRI; PMID 33961781]

Intercellular roles and location: intracellular